A lipid-related gene of Macaca mulatta (LIPID MAPS Proteome Database).

The entry described above is ATP8A2, ATPase, aminophospholipid transporter, class I, type 8A, member 2 (Macaca mulatta).